Transport systems of one family in the Transporter Classification Database ().

Spanin of 112 aas and 1 N-terminal TMS.
Example: Spanin of Salmonella enterica Serovar Typhimurium Siphophage Siskin
Protein: AXY84894.1 - holin - Salmonella phage Siskin - 1 TMS

Spanin, Enc34, of 114 aas and 1 TMS.
Example: Enc34 Spanin of Hafnia phage
Protein: H6WYJ4 - Holin - Hafnia phage Enc34 - 1 TMS

Lysis protein of 109 aas and 1 TMS.
Example: Lysis protein of Burkholderia phage vB_BceS_AH2
Protein: I6NP92 - Lysis protein - Burkholderia phage vB_BceS_AH2 - 1 TMS

Putative spanin of 104 aas and 1 TMS.
Example: Spanin of Geothrix campi
Protein: WP_257306291.1 - hypothetical protein - Geothrix campi - 1 TMS

Putative spanin of 132 aas and 1 N-terminal TMS.
Example: Spanin of Pseudomonas aeruginosa
Protein: EKB9380695.1 - hypothetical protein OPQ96_004754 - Pseudomonas aeruginosa - 1 TMS

This is The Salmonella Phage Siskin Spaniin (SPSS) Family (TC 1.M.17).